RPS0B (SGD:S000004038)
GO-CAM causal activity model. Organism: Saccharomyces cerevisiae S288C.

Annotated activities:
- RPS0B acts in endonucleolytic cleavage in ITS1 to separate SSU-rRNA from 5.8S rRNA and LSU-rRNA from tricistronic rRNA transcript (SSU-rRNA, 5.8S rRNA, LSU-rRNA) [mutant phenotype: PMID 14627813]
- RPS0B acts in cytoplasmic translation [mutant phenotype: PMID 8626693]
- RPS0B acts in ribosomal small subunit assembly [mutant phenotype: PMID 8626693]
- RPS0B acts in ribosomal subunit export from nucleus [genetic interaction: PMID 16246728]
- RPS0B acts in endonucleolytic cleavage to generate mature 3'-end of SSU-rRNA from (SSU-rRNA, 5.8S rRNA, LSU-rRNA) [mutant phenotype: PMID 14627813]
- RPS0B has structural constituent of ribosome [direct assay: PMID 8626693]
Other statements:
- RPS0B (part of cytosolic small ribosomal subunit) [direct assay: PMID 8626693]